Pathway figure: Complex regulation of E-cadherin expression
Paper: Prevention of Melanoma Extravasation as a New Treatment Option Exemplified by p38/MK2 Inhibition. Peter Petzelbauer. Int J Mol Sci. 2020 Nov;21(21):8344. PMC7664432, Figure 1
Candidate Homo sapiens genes, from OCR of the figure and alias matching: STAT3, CDH1, SMO, GLI2, ZEB1

Caption: Complex regulation of E-cadherin expression. For ZEB1: STAT3 induces zinc finger E-box-binding homeobox 1 (ZEB1) transcription [], and ZEB1 is then phosphorylated by ERK1/2 [] followed by nuclear localization. For GLI2: TGF-ß via SMAD and p38 via MK2 induce GLI2 transcription [,,]. Activation of SMO through the hedgehog pathway leads to GLI2 nuclear translocation [,]. Nuclear ZEB1 and GLI2 repress E-cadherin expression []. Interestingly, E-cadherin (X) expression reduces activation of the p38 signaling pathway [], potentially via nuclear localization [], thereby potentially counteracting its own downregulation.
